4-nitrotoluene
Homo sapiens, Comparative Toxicogenomics Database, MeSH C017572

4-nitrotoluene binds to protein:
- ESR2 (PMID 12224631)
